FUT6 (Homo sapiens): relations recorded in Comparative Toxicogenomics Database

FUT6 is affected by 2,3,7,8-tetrachlorodibenzodioxine [PMID 20106945, 21632981]; Arsenic Trioxide [PMID 20458559]; N-Nitrosopyrrolidine [PMID 32234424]; O-methyleugenol [PMID 32234424]; acrylamide [PMID 32763439]; benzo[a]pyrene [PMID 27901495, 32234424]; birabresib [PMID 35486664]; cyclosporin A [PMID 25562108]; disodium selenite [PMID 18175754]; ochratoxin A [PMID 19287073]; paracetamol [PMID 22230336]; quercetin [PMID 21632981]; tris(2-butoxyethyl) phosphate [PMID 29024780]; urethane [PMID 28818685]; valproic acid [PMID 15901671, 23527032, 29154799].